propylparaben
Oryzias latipes, Comparative Toxicogenomics Database, MeSH C006068

Effects on cell and tissue processes:
- propylparaben results in decreased fertilization, in Ovum (PMID 34725835)
- propylparaben results in decreased oviposition, in Ovum (PMID 34725835)
